Fraxetin (cpd06160) in ModelSEED biochemistry

formula C10H8O5, charge 0, mass 208.0; SMILES COc1cc2ccc(=O)oc2c(O)c1O; InChIKey HAVWRBANWNTOJX-UHFFFAOYSA-N

Synonyms: 7,8-dihydroxy-6-methoxy-2-benzopyrone; 7,8-dihydroxy-6-methoxy-2H-chromen-2-one; 7,8-dihydroxy-6-methoxycoumarin; 8-hydroxyscopoletin

KEGG C09265; MetaCyc CPD-21613; ChEBI 5169

Formed in:
- O2 + 2-Oxoglutarate + Scopoletin => CO2 + Succinate + Fraxetin (rxn54359)
Consumed in:
- O2 + Fraxetin + reduced [NADPH--hemoprotein reductase] <=> H2O + H+ + sideretin (reduced form) + oxidized [NADPH--hemoprotein reductase] (rxn54358)
- O2 + Fraxetin + Reduced flavin <=> H2O + H+ + Flavin + sideretin (reduced form) (rxn58229)